Pathway: biotin biosynthesis
Organism: Ruegeria pomeroyi (strain ATCC 700808 / DSM 15171 / DSS-3) (Silicibacter pomeroyi)

Class: Cofactor biosynthesis

Sub-pathway: biotin from 7,8-diaminononanoate
Step 2 of 2: Biotin synthase, gene bioB (SPO3338), UniProt Q5LN74, EC 2.8.1.6
  (4R,5S)-dethiobiotin + (sulfur carrier)-SH + 2 reduced [2Fe-2S]-[ferredoxin] + 2 S-adenosyl-L-methionine = (sulfur carrier)-H + biotin + 2 5'-deoxyadenosine + 2 L-methionine + 2 oxidized [2Fe-2S]-[ferredoxin] [RHEA:22060]
  Cofactors: [4Fe-4S] cluster, [2Fe-2S] cluster
  Evidence for the pathway: by sequence model
